Guanidine
organism not stated, Comparative Toxicogenomics Database, MeSH D019791

Interactions in context:
- alfacalcidol inhibits the reaction [Guanidine promotes the reaction [SOD1 protein mutant form binds to SOD1 protein mutant form]] (PMID 27556028)
- Calcifediol inhibits the reaction [Guanidine promotes the reaction [SOD1 protein mutant form binds to SOD1 protein mutant form]] (PMID 27556028)
- Calcitriol inhibits the reaction [Guanidine promotes the reaction [SOD1 protein mutant form binds to SOD1 protein mutant form]] (PMID 27556028)
- Cholecalciferol inhibits the reaction [Guanidine promotes the reaction [SOD1 protein mutant form binds to SOD1 protein mutant form]] (PMID 27556028)
- Dithiothreitol inhibits the reaction [Guanidine promotes the reaction [SOD1 protein mutant form binds to SOD1 protein mutant form]] (PMID 27556028)
- Ergocalciferols inhibits the reaction [Guanidine promotes the reaction [SOD1 protein mutant form binds to SOD1 protein mutant form]] (PMID 27556028)
- Guanidine promotes the reaction [SOD1 protein mutant form binds to SOD1 protein mutant form] (PMID 27556028)
- Lovastatin inhibits the reaction [Guanidine promotes the reaction [SOD1 protein mutant form binds to SOD1 protein mutant form]] (PMID 27556028)
- mevastatin inhibits the reaction [Guanidine promotes the reaction [SOD1 protein mutant form binds to SOD1 protein mutant form]] (PMID 27556028)
- miltefosine inhibits the reaction [Guanidine promotes the reaction [SOD1 protein mutant form binds to SOD1 protein mutant form]] (PMID 27556028)
- Simvastatin inhibits the reaction [Guanidine promotes the reaction [SOD1 protein mutant form binds to SOD1 protein mutant form]] (PMID 27556028)

Effects on cell and tissue processes:
- alfacalcidol inhibits the reaction [Guanidine promotes the reaction [[SOD1 protein mutant form binds to SOD1 protein mutant form] which results in increased protein homooligomerization]] (PMID 27556028)
- Calcifediol inhibits the reaction [Guanidine promotes the reaction [[SOD1 protein mutant form binds to SOD1 protein mutant form] which results in increased protein homooligomerization]] (PMID 27556028)
- Calcitriol inhibits the reaction [Guanidine promotes the reaction [[SOD1 protein mutant form binds to SOD1 protein mutant form] which results in increased protein homooligomerization]] (PMID 27556028)
- Cholecalciferol inhibits the reaction [Guanidine promotes the reaction [[SOD1 protein mutant form binds to SOD1 protein mutant form] which results in increased protein homooligomerization]] (PMID 27556028)
- Dithiothreitol inhibits the reaction [Guanidine promotes the reaction [[SOD1 protein mutant form binds to SOD1 protein mutant form] which results in increased protein homooligomerization]] (PMID 27556028)
- Ergocalciferols inhibits the reaction [Guanidine promotes the reaction [[SOD1 protein mutant form binds to SOD1 protein mutant form] which results in increased protein homooligomerization]] (PMID 27556028)
- Guanidine promotes the reaction [[SOD1 protein mutant form binds to SOD1 protein mutant form] which results in increased protein homooligomerization] (PMID 27556028)
- Lovastatin inhibits the reaction [Guanidine promotes the reaction [[SOD1 protein mutant form binds to SOD1 protein mutant form] which results in increased protein homooligomerization]] (PMID 27556028)
- mevastatin inhibits the reaction [Guanidine promotes the reaction [[SOD1 protein mutant form binds to SOD1 protein mutant form] which results in increased protein homooligomerization]] (PMID 27556028)
- miltefosine inhibits the reaction [Guanidine promotes the reaction [[SOD1 protein mutant form binds to SOD1 protein mutant form] which results in increased protein homooligomerization]] (PMID 27556028)
- Simvastatin inhibits the reaction [Guanidine promotes the reaction [[SOD1 protein mutant form binds to SOD1 protein mutant form] which results in increased protein homooligomerization]] (PMID 27556028)
